Arf2 (MGI:MGI:99595)
Organism: Mus musculus
Type: Gene Ontology causal activity model

Annotated activities:
- Arf2 has GTP binding [PMID 8947846]
- Arf2 acts causally upstream of or within protein transport [PMID 8947846]
Other statements:
- Arf2 (located in Golgi apparatus) [PMID 8947846]